methylmercuric chloride
Mytilus galloprovincialis, Comparative Toxicogenomics Database, MeSH C004925

Methylmercuric chloride results in increased expression of mRNA:
- ABCB1, ABCC2, HSPA8, MVP (PMID 17083914)
